EDA2R: innate immunity interactions
Curated in InnateDB. Organism: Homo sapiens.

TRAF6 physically interacts with EDA2R (physical interaction). gst pull down, PMID 12060722; anti tag coimmunoprecipitation, kidney cell line, PMID 12270937